# Virulence (virC operon activation) (PW292576)

Organism: Agrobacterium tumefaciens str. C58
Category: Disease

## Genes in the diagram
virA, virG, virC1, virC2

## Compounds and other labels in the diagram
Promoter; Protein

## Description
The virC operon is part of the broader virulence (vir) regulon that is essential for a bacterium's ability to transfer T-DNA to plant cells, causing crown gall disease. The virulence genes are typically located on the Ti (tumor-inducing) plasmid, and their expression is regulated in response to plant-derived signals. The bicistronic operon is composed of 2 genes - virC1 and virC2 and its primary role is to enhance T-DNA transfer from the bacterial cell to the plant cell. The efficiency of the T-DNA transfer is improved by the virC genes which interact with the T-DNA complex and recognize DNA sequences necessary for a successful transfer. Expression is controlled by virA which encodes for transmembrane histidine protein kinase, virG which encodes a cytoplasmic response regulator and the periplasmic sugar-binding protein ChvE. AS binds to transmembrane histidine protein kinase virA, resulting in phosphorylation of virG which then binds to the vir box (10 to 12bp sequences) in the promoter region and initiates transcription. The operon transcription is repressed by a chromosomal gene known as Ros which encodes for a transcriptional regulator and competes with virG thus countering infection.